TRF2 (TRF2-RAP1 complex)
Signalling relations curated in SPIKE. Organism: Homo sapiens.
RAP1 is TERF2IP

telomere protection is mediated by a RAP1/TRF2 complex

Mol Cell. 2007 May 11;26(3):323-34.

- Complex with members: TERF2, TERF2IP